Caption: Schematic workflow of the SNOTRAP-based MS analysis of the ASD and AD cortex samples followed by large-scale systems analysis and biochemical validation.
Paper: Proteomics of autism and Alzheimer’s mouse models reveal common alterations in mTOR signaling pathway. Shira Mencer, et al. Transl Psychiatry. 2021;11:480. PMC8448888, F1
Pathway figure: Schematic workflow of the study
